L-tryptophan biosynthesis in Geobacillus thermodenitrificans (strain NG80-2)

Class: Amino-acid biosynthesis

Sub-pathway: L-tryptophan from chorismate
Step 2 of 5: Anthranilate phosphoribosyltransferase, gene trpD (GTNG_2137), UniProt A4IQ85, EC 2.4.2.18
  N-(5-phospho-beta-D-ribosyl)anthranilate + diphosphate = 5-phospho-alpha-D-ribose 1-diphosphate + anthranilate [RHEA:11768]
  Cofactors: Mg(2+)
  Function: Catalyzes the transfer of the phosphoribosyl group of 5-phosphorylribose-1-pyrophosphate (PRPP) to anthranilate to yield N-(5'-phosphoribosyl)-anthranilate (PRA).
  Evidence for the pathway: by sequence model
Step 3 of 5: N-(5'-phosphoribosyl)anthranilate isomerase, gene trpF (GTNG_2135), UniProt A4IQ83, EC 5.3.1.24
  N-(5-phospho-beta-D-ribosyl)anthranilate = 1-(2-carboxyphenylamino)-1-deoxy-D-ribulose 5-phosphate [RHEA:21540]
  Evidence for the pathway: by sequence model
Step 4 of 5: Indole-3-glycerol phosphate synthase, gene trpC (GTNG_2136), UniProt A4IQ84, EC 4.1.1.48
  1-(2-carboxyphenylamino)-1-deoxy-D-ribulose 5-phosphate + H(+) = (1S,2R)-1-C-(indol-3-yl)glycerol 3-phosphate + CO2 + H2O [RHEA:23476]
  Evidence for the pathway: by sequence model
Step 5 of 5: Tryptophan synthase alpha chain, gene trpA (GTNG_2133), UniProt A4IQ81, EC 4.2.1.20
  (1S,2R)-1-C-(indol-3-yl)glycerol 3-phosphate + L-serine = D-glyceraldehyde 3-phosphate + L-tryptophan + H2O [RHEA:10532]
  Function: The alpha subunit is responsible for the aldol cleavage of indoleglycerol phosphate to indole and glyceraldehyde 3-phosphate.
  Evidence for the pathway: by sequence model
Step 5 of 5: Tryptophan synthase beta chain, gene trpB (GTNG_2134), UniProt A4IQ82, EC 4.2.1.20
  (1S,2R)-1-C-(indol-3-yl)glycerol 3-phosphate + L-serine = D-glyceraldehyde 3-phosphate + L-tryptophan + H2O [RHEA:10532]
  Cofactors: pyridoxal 5'-phosphate
  Evidence for the pathway: by sequence model
